Candidate Homo sapiens genes, from OCR of the figure and alias matching: IL2, IL21, IL15, IL18, IFNAR2, IFNAR1, JAK1, JAK3, JAK2, TYK2, MYD88, TRAF6

Caption: Type I interferons (IFNs) and different other cytokines are essential for natural killer (NK) cell homeostasis and function. Although type I IFNs are in focus of this review, additional cytokine pathways such as interleukin (IL)-2, IL12, IL15, IL18, and IL21 are schematically indicated here as important mediators of NK cell function. Cytokine receptor binding triggers downstream signaling pathways such as the Janus kinase (JAK)/signal transducer and activator of transcription (STAT) or nuclear factor kappa B (NFκB) pathway. The respective activated transcription factor complex—IFN-stimulated gene factor 3 (ISGF3) (type I IFNs), STAT dimers (IL2, IL15, IL21, and IL12), and NFκB (IL18)—translocates into the nucleus and induces target gene transcription leading to expression of genes that are crucial for survival, proliferation, differentiation, and cytotoxic function of NK cells. For reasons of simplicity, IL2R, IL15R, and IL21R were summarized in this graph. The receptor-specific subunit(s) in case of IL2R and IL15R refer to the β- and high-affinity α chain and for IL21R only to one specific subunit. Of note, IL15Rα chain is mainly expressed by other cells such as DCs, which is not displayed here. Abbreviations: ISRE, interferon stimulated response element; γc, common gamma chain; MyD88, myeloid differentiation primary response 88; TRAF6, TNF receptor associated factor 6; IKK, I kappa B kinase; NFκB, nuclear factor kappa B.
Paper: Type I Interferons and Natural Killer Cell Regulation in Cancer. Lena Müller, et al. Front Immunol. 2017;8:304. PMC5374157, F1
Pathway figure: Type I interferons (IFNs) and different other cytokines are essential for natural killer (NK) cell homeostasis and function
